A human signalling or metabolic network element (an asterisk marks a variant)

Definition:
SYT-SSX =| NUPR1

Steps:
1) SYT-SSX (SS18*, SSX1*, SSX2*) represses expression of NUPR1.

Variants:
- 6760v1 (SYT-SSX)  SYT-SSX fusion
- 6756v1 (SYT-SSX)  SYT-SSX1 fusion
- 6757v1 (SYT-SSX)  SYT-SSX2 fusion

Genes:
- SS18; SS18, nBAF chromatin remodeling complex subunit (GeneID 6760)
- SSX1; SSX family member 1 (GeneID 6756)
- SSX2; SSX family member 2 (GeneID 6757)
- NUPR1; nuclear protein 1, transcriptional regulator (GeneID 26471)

The network described above: SYT-SSX fusion to transcriptional repression
KEGG network element N00142, Homo sapiens
Type: Variant

Network maps:
- Transcription (cancer) (nt06240)

Diseases:
- Synovial sarcoma (H00050)

References:
- Ishida M et al. The SYT-SSX fusion protein down-regulates the cell proliferation regulator COM1 in t(x;18) synovial sarcoma. Mol Cell Biol 27:1348-55 (2007) PMID:17101797
